# Serine/threonine-protein kinase Nek10 (gene NEK10, UniProt Q6ZWH5, HMDBP08767, locus 3p24.1); also called Never in mitosis A-related kinase 10, NimA-related protein kinase 10

Organism: Homo sapiens
EC: 2.7.11.1
General function: Involved in binding
Specific function: ATP + a protein = ADP + a phosphoprotein
Domains: Pkinase (PF00069)

## Associated metabolites
Magnesium

## Gene Ontology
Function: catalytic activity; protein tyrosine kinase activity; protein serine/threonine kinase activity; protein kinase activity; atp binding; adenyl ribonucleotide binding; adenyl nucleotide binding; purine nucleoside binding; nucleoside binding; kinase activity; transferase activity; binding; transferase activity, transferring phosphorus-containing groups
Process: metabolic process; protein amino acid phosphorylation; phosphorylation; phosphate metabolic process; phosphorus metabolic process; cellular metabolic process

## References
PMID 14702039, PMID 15489334, PMID 17974005, PMID 16641997, PMID 17344846